Organism: Bifidobacterium angulatum DSM 20098
Source: RegPrecise 3
Regulator type: Transcription factor
Size: 2 genes in 1 operons
Method: comparative genomics reconstruction; positions are relative to the first gene's start codon

Regulated operons:
- cscB-cscA. Sites: TACGTCAATCGATTGACGTA at -26 (score 7.1); GACGTAAATCGATTGACGCT at -12 (score 6). Genes: cscB (BIFANG_01828): Sucrose permease, major facilitator superfamily; cscA (BIFANG_01829): Sucrase (EC 3.2.1.26).

Regulon: CscR regulon
Biological process: Sucrose utilization
Effector: Sucrose
Regulator family: LacI
Regulator locus tag: BIFANG_01826
Regulog: CscR - Bifidobacteria
